L-valine biosynthesis in Tropheryma whipplei (strain Twist) (Whipple's bacillus)

Class: Amino-acid biosynthesis

Sub-pathway: L-valine from pyruvate
Step 2 of 4: Ketol-acid reductoisomerase (NADP(+)), gene ilvC (TWT_207), UniProt Q83GP6, EC 1.1.1.86
  (2R)-2,3-dihydroxy-3-methylbutanoate + NADP(+) = (2S)-2-acetolactate + NADPH + H(+) [RHEA:22068]
  (2R,3R)-2,3-dihydroxy-3-methylpentanoate + NADP(+) = (S)-2-ethyl-2-hydroxy-3-oxobutanoate + NADPH + H(+) [RHEA:13493]
  Cofactors: Mg(2+)
  Evidence for the pathway: by sequence model
Step 3 of 4: Dihydroxy-acid dehydratase, gene ilvD (TWT_204), UniProt Q83GP9, EC 4.2.1.9
  (2R)-2,3-dihydroxy-3-methylbutanoate => 3-methyl-2-oxobutanoate + H2O [RHEA:24809]
  (2R,3R)-2,3-dihydroxy-3-methylpentanoate => (S)-3-methyl-2-oxopentanoate + H2O [RHEA:27694]
  Cofactors: [2Fe-2S] cluster, Mg(2+)
  Evidence for the pathway: by sequence model
